EC 3.4.15.1: peptidyl-dipeptidase A (BRENDA) (part 15 of 18)
Reaction: release of a C-terminal dipeptide, oligopeptide-/-Xaa-Yaa, when Xaa is not Pro, and Yaa is neither Asp nor Glu. Thus, conversion of angiotensin I to angiotensin II, with increase in vasoconstrictor activity, but no action on angiotensin II
Names used in Rattus norvegicus: ACE [Nakano 2006, Ceconi 2007a, Miguel 2007, Qian 2007, Ren 2008, Diaz-Sylvester 2008, Montenegro 2009, Hamming 2008, Diz 2008, Saiga 2008, Kim 2008, Olszanecki 2008, Otani 2009, Mecawi 2009, Thaveau 2010, Nakahara 2010, Lucero 2010, Ogawa 2009, Wijesekara 2010, Adam 2010, Arutyunyan 2014, Crestani 2014, Reis 2018, Zouari 2017, Takagaki 2015]; angiotensin-converting enzyme [Ceconi 2007a, Gokce 2008, Diaz-Sylvester 2008, Diz 2008, Kim 2008, Wijesekara 2010]; angiotensin I-converting enzyme [Miguel 2007, Hayashi 2007, Saiga 2008, Otani 2009, Nakahara 2010, Reis 2018, Zouari 2017, Takagaki 2015]; angiotensin I converting enzyme [Qian 2007]; angiotensin-I converting enzyme [Katayama 2007]; angiotensin converting enzyme [Ren 2008, Montenegro 2009, Hamming 2008, Olszanecki 2008, Thaveau 2010, Lucero 2010]; DCP [Ren 2008]; ACE-1 [Richardson 2008]; angiotensin converting enzyme 1 [Richardson 2008]; ACE2 [Wang 2014]; ANG I-converting enzyme [Reis 2018]

Protein in Sus scrofa: studied in [Soffer 1976, Patchett 1985, Ondetti 1982, Cushman 1979, Hooper 1989, Angus 1972, Hooper 1986, Hooper 1987a, Hooper 1987b, Meng 1989, Baudin 1991, Andujar-Sanchez 2003, Megias 2004, Mallikarjun Gouda 2006, Kiss 2004, Centeno 2006, Megias 2006, Jimsheena 2009, Jimsheena 2010]; hog [Sweet 1983, Oshima 1977, Dorer 1976, Oshima 1974, Nakajima 1973, Oshima 1976]
Natural substrates and products in Sus scrofa: angiotensin I + H2O -> angiotensin II + His-Leu (enzyme plays a major role in blood pressure regulation) [Andujar-Sanchez 2003]; angiotensin I + H2O -> angiotensin II + His-Leu [Jimsheena 2009]
Substrates and products in Sus scrofa: angiotensin I + H2O -> angiotensin II + His-Leu [Soffer 1976, Cushman 1979, Oshima 1974, Angus 1972, Hooper 1987a, Andujar-Sanchez 2003, Centeno 2006]; bradykinin + H2O -> Phe-Arg + Ser-Pro + Arg-Pro-Pro-Gly-Phe [Soffer 1976, Cushman 1979, Oshima 1974, Nakajima 1973, Hooper 1987a]; hippuryl-Gly-Gly + H2O -> hippuric acid + Gly-Gly [Ondetti 1982, Dorer 1976]; hippuryl-His-Leu + H2O -> hippuric acid + His-Leu [Ondetti 1982, Baudin 1991, Megias 2004, Kiss 2004, Centeno 2006, Megias 2006]; 1-dimethylaminonaphthalene-5-sulfonyl-Gly-Gly-Gly + H2O -> 1-dimethylaminonaphthalene-5-sulfonyl-Gly + Gly-Gly [Oshima 1974]; benzoyl-Gly-Gly-Gly + H2O -> benzoyl-Gly + Gly-Gly [Oshima 1974, Nakajima 1973, Oshima 1976]; benzoyl-Gly-His-Leu + H2O -> benzoyl-Gly + His-Leu [Oshima 1974, Hooper 1987a]; tert-butoxycarbonyl-Phe-Phe-Gly + H2O -> tert-butoxycarbonyl-Phe + Phe-Gly [Oshima 1974]; Gly-Ala-Ala + H2O -> Gly + Ala-Ala [Angus 1972]; Gly-His-Gly + H2O -> Gly + His-Gly [Angus 1972]; N-acetyl-Ala-Ala-Ala + H2O -> N-acetyl-Ala + Ala-Ala [Angus 1972]; Phe-Gly-Gly-Phe + H2O -> Phe-Gly + Gly-Phe [Angus 1972]; Arg-Pro-Lys-Pro-Gln-Gln-Phe-Phe-Gly-Leu-Met-NH2 + H2O -> Arg-Pro-Lys-Pro-Gln-Gln-Phe-Phe-Gly + Leu-Met-NH2 (primary cleavage at the Phe8-Gly9 bond followed by succesive dipeptide cleavages from the newly formed C-terminus, cleavage of the Gly9-Leu10 bond is relatively minor) [Hooper 1986]; Arg-Pro-Lys-Pro-Gln-Gln-Phe-Phe-Gly-Leu-Met-NH2 + H2O -> Arg-Pro-Lys-Pro-Gln-Gln-Phe-Phe-Gly + Leu-Met-NH2 (primary cleavage of Phe8-Gly9) [Hooper 1987a]; [D-Ala2,Leu5]enkephalin + H2O -> Tyr-D-Ala-Gly + Phe-Leu [Hooper 1987a]; 2-furylacryloyl-Phe-Gly-Gly + H2O -> 2-furylacrylic acid + Phe-Gly-Gly [Andujar-Sanchez 2003]; hippuryl-His-Leu + H2O -> hippuric acid + His-Leu (colorimetric quantification of released hippuric acid, using pyridine and benzene sulfonyl chloride, assay method evaluation, overview) [Jimsheena 2009]; hippuryl-His-Leu + H2O -> hippuric acid + His-Leu (colorimetric assay method) [Jimsheena 2010]
Metals and ions in Sus scrofa: Co2+ (activation) [Dorer 1976]; NaCl (required) [Angus 1972]; KBr (activation is lower than with NaCl) [Oshima 1976]; KI (activation is lower than with NaCl) [Oshima 1976]; NaF (activation is lower than with NaCl) [Oshima 1976]; Zn2+ (catalytically important) [Jimsheena 2010]
Activators (+) in Sus scrofa: Cl- [Dorer 1976]; Cl- (activates) [Oshima 1976]
Inhibitors (-) in Sus scrofa: Ala-Ala [Soffer 1976]; angiotensin II [Soffer 1976]; His-Leu [Soffer 1976]; design and properties of N-carboxyalkyldipeptide inhibitors [Patchett 1985]; N-[(S)-1-Carboxy-3-phenylpropyl]-L-Ala-L-Pro [Sweet 1983]; 3-p-acetyl-aminophenylpropionate [Oshima 1977]; 3-p-aminophenylpropionate [Oshima 1977]; 3-Phenylpropionate [Oshima 1977]; 4-phenylbutyrate [Oshima 1977]; 5'-ATP [Oshima 1977]; acetate [Oshima 1977]; aliphatic monocarboxylates (degree of inhibition increases in proportion to their chain length up to C14) [Oshima 1977]; benzenesulfonate [Oshima 1977]; benzoate [Oshima 1977]; citrate [Oshima 1977]; cyanide [Oshima 1977]; dimethyl phosphate [Oshima 1977]; diphosphate [Oshima 1977]; H2PO2- [Oshima 1977]; laurate [Oshima 1977]; malonate [Oshima 1977]; monomethyl phosphate [Oshima 1977]; nitrate [Oshima 1977]; omega-phenylalkylcarboxylates [Oshima 1977]; oxalate [Oshima 1977]; p-aminocinnamate [Oshima 1977]; PHO3(2-) [Oshima 1977]; Phthalate [Oshima 1977]; PO43- [Oshima 1977]; salicylate [Oshima 1977]; succinate [Oshima 1977]; Arg-Pro-Pro (more inhibitory at pH 8 than at pH 6) [Dorer 1976]; EDTA (somewhat more effective at pH 6 than at pH 8) [Dorer 1976]; Glu-Trp-Pro-Arg-Pro-Gln-Ile-Pro-Pro [Dorer 1976]; SQ 20881 [Oshima 1974, Nakajima 1973]; Ala-Ala (inhibits hydrolysis of Gly-Ala-Ala) [Angus 1972]; angiotensin II (inhibits hydrolysis of angiotensin I and Gly-Ala-Ala) [Angus 1972]; Gly-Pro-Ala (inhibits hydrolysis of Gly-Ala-Ala) [Angus 1972]; His-Leu (inhibits hydrolysis of Gly-Ala-Ala) [Angus 1972]; Phe-Gly-Gly-Phe (inhibits hydrolysis of Gly-Ala-Ala) [Angus 1972]; Phe-His-Leu (inhibits hydrolysis of Gly-Ala-Ala) [Angus 1972]; enalaprilate [Hooper 1987a]; lisinopril [Hooper 1987a, Jimsheena 2009]; Phe-Val-Asn-Pro-Gln-Ala-Gly-Ser (the peptide corresponds to a fragment of helianthinin, the 11S globulin from sunflower seeds, which is the main storage protein in sunflower. Sunflower seed proteins are a potential source of angiotensin-converting enzyme inhibitory peptides when hydrolyzed with pepsin and pancreatin) [Megias 2004]; glycinin hydrolysate [Mallikarjun Gouda 2006]; Val-Leu-Ile-Val-Pro (IC50: 0.00169 mM. The peptide is resistant to digestion by proteases of the gastrointestinal tract. The antihypertensive property of this peptide derived from glycinin might find importance in the development of therapeutic functional foods) [Mallikarjun Gouda 2006]; ellagic acid (IC50: 0.4 mM) [Kiss 2004]; hyperosid (IC50: 0.2 mM) [Kiss 2004]
Inhibitors (-) in Sus scrofa: isoquercitrin (IC50: 0.3 mM) [Kiss 2004]; lisinopril (IC50: 1 nM) [Kiss 2004]; compounds from Epilobium angustifolium inhibit. Taking into account the role of these peptidase in prostate diseases, the results may partly support and explain the use of Epilobium extracts in folk medicine [Kiss 2004]; oenothein B (IC50: 0.25 mM) [Kiss 2004]; quercetin 3-O-(6''-galloyl)-galactoside (IC50: 0.16 mM) [Kiss 2004]; quercitrin (IC50: 0.25 mM) [Kiss 2004]; quercitrin glucuronide (IC50: 0.2 mM) [Kiss 2004]; Ac-FKCRRWQWRMKKLGA-NH2 (0.02 mM, 38% loss of activity with hippuryl-His-Leu, 41% loss of activity with angiotensin I) [Centeno 2006]; Ac-RKKPFW-NH2 (0.02 mM, 24% loss of activity with hippuryl-His-Leu) [Centeno 2006]; Ac-RKWHFW-NH2 (0.02 mM, 42% loss of activity with hippuryl-His-Leu, 55% loss of activity with angiotensin I; 0.02 mM, 48% loss of activity with hippuryl-His-Leu) [Centeno 2006]; Ac-RKWLFW-NH2 (0.02 mM, 26% loss of activity with hippuryl-His-Leu, 71% loss of activity with angiotensin I; 0.02 mM, 32% loss of activity with hippuryl-His-Leu) [Centeno 2006]; Ac-RKWRFW-NH2 (0.02 mM, 3% loss of activity with hippuryl-His-Leu) [Centeno 2006]; Ac-RRWQWR-NH2 (0.02 mM, 29% loss of activity with hippuryl-His-Leu, 34% loss of activity with angiotensin I) [Centeno 2006]; the immobilized lung extract is used to purify inhibitory peptides from sunflower and rapeseed protein hydrolysates that has been obtained by treatment of protein isolates with alcalase [Megias 2006]; peptides (purified from sunflower hydrolysate or rapeseed hydrolysate) [Megias 2006]; captopril [Jimsheena 2009]; enalapril [Jimsheena 2009]; preparation ACE inhibitor peptides from the enzymatic hydrolysis of arachin, the major storage protein of Arachis hypogaea, overview [Jimsheena 2009]; ramipril [Jimsheena 2009]; enalapril (i.e. (2S)-1-[(2S)-2-[(2S)-1-ethoxy-1-oxo-4-phenylbutan-2-yl]aminopropanoyl]pyrrolidine-2-carboxylic acid) [Jimsheena 2010]; Ile-Glu-Pro [Jimsheena 2010]; Ile-Glu-Trp [Jimsheena 2010]; Ile-Glu-Tyr [Jimsheena 2010]; Ile-Lys-Pro [Jimsheena 2010]; Ile-Lys-Trp [Jimsheena 2010]; Ile-Lys-Tyr [Jimsheena 2010]; lisinopril (i.e. N2-[(1S)-1-carboxy-3-phenylpropyl]-L-lysyl-L-proline) [Jimsheena 2010]; inhibitory potencies of tripeptides derived from arachin, the major storage globulin of peanut, Arachis hypogaea variety TMV-2, sequence analysis, overview. Active site biniding and the degree of inhibition by the peptides correlates with the coordination distance between the catalytic Zn2+ and the carbonyl oxygen of the peptide bond between the amino-terminal and middle residue. In vitro stability of the peptides to gastrointestinal proteases, overview [Jimsheena 2010]
Ki in Sus scrofa: 0.0045 mM for Val-Leu-Ile-Val-Pro [Mallikarjun Gouda 2006]
IC50 in Sus scrofa: 0.00169 mM for Val-Leu-Ile-Val-Pro (IC50: 0.00169 mM. The peptide is resistant to digestion by proteases of the gastrointestinal tract. The antihypertensive property of this peptide derived from glycinin might find importance in the development of therapeutic functional foods) [Mallikarjun Gouda 2006]; 0.000001 mM for lisinopril (IC50: 1 nM) [Kiss 2004]; 0.16 mM for quercetin 3-O-(6''-galloyl)-galactoside (IC50: 0.16 mM) [Kiss 2004]; 0.2 mM for hyperosid (IC50: 0.2 mM) [Kiss 2004]; 0.2 mM for quercitrin glucuronide (IC50: 0.2 mM) [Kiss 2004]; 0.25 mM for quercitrin (IC50: 0.25 mM) [Kiss 2004]; 0.25 mM for oenothein B (IC50: 0.25 mM) [Kiss 2004]; 0.3 mM for isoquercitrin (IC50: 0.3 mM) [Kiss 2004]; 0.4 mM for ellagic acid (IC50: 0.4 mM) [Kiss 2004]; IC50-value of peptides purified from sunflower hydrolysate: 0.00118 mg/ml, IC50-value of peptides purified from rapeseed hydrolysate: 0.00025 mg/ml [Megias 2006]; 0.007 mM for Ile-Lys-Pro [Jimsheena 2010]; 0.018 mM for Ile-Glu-Pro [Jimsheena 2010]; 0.019 mM for Ile-Lys-Trp [Jimsheena 2010]; 0.034 mM for Ile-Lys-Tyr [Jimsheena 2010]; 0.104 mM for Ile-Glu-Trp [Jimsheena 2010]; 0.182 mM for Ile-Glu-Tyr [Jimsheena 2010]
KM in Sus scrofa: 0.9 mM for hippuryl-Gly-Gly (pH 6, 0.1 M NaCl) [Dorer 1976]; 0.23 mM for 2-furylacryloyl-Phe-Gly-Gly (pH 7.5, 25°C) [Andujar-Sanchez 2003]; 0.25 mM for 2-furylacryloyl-Phe-Gly-Gly (pH 7.5, 25°C, cobalt-ACE) [Andujar-Sanchez 2003]; 0.0308 mM for hippuryl-His-Leu [Jimsheena 2009]
kcat in Sus scrofa: 5520 s-1 for 2-furylacryloyl-Phe-Gly-Gly (pH 7.5, 25°C, cobalt-ACE) [Andujar-Sanchez 2003]; 7590 s-1 for 2-furylacryloyl-Phe-Gly-Gly (pH 7.5, 25°C) [Andujar-Sanchez 2003]
Specific activity in Sus scrofa: 27 µmol/min/mg [Oshima 1974]; 13.8 µmol/min/mg [Nakajima 1973]; 31 µmol/min/mg [Oshima 1976]; 1.766 µmol/min/mg [Hooper 1987a]; 4.12 µmol/min/mg (serum) [Baudin 1991]; 36.2 µmol/min/mg (lung) [Baudin 1991]
Function in Sus scrofa: physiological function (angiotensin I-converting enzyme plays a pivotal role in blood pressure regulation) [Jimsheena 2009]
Localisation in Sus scrofa: membrane [Patchett 1985]; membrane (membrane-bound) [Hooper 1989, Baudin 1991]; membrane (the enzyme is not anchored in the membrane by a glycosyl-phosphatidyl-inositol moiety. The small hydrophobic membrane anchor is a peptide that contains at least 50% hydrophobic amino acids, MW about 5000 Da) [Hooper 1989]; microsome [Oshima 1974]; membrane (anchored to the plasma membrane via its C-terminus) [Hooper 1987b]; membrane (the integral membrane protein is located on the luminal surface of the plasma membrane) [Meng 1989]; membrane (bound) [Jimsheena 2009]
Source tissue in Sus scrofa: lung [Soffer 1976, Ondetti 1982, Dorer 1976, Nakajima 1973, Baudin 1991, Andujar-Sanchez 2003, Megias 2004, Mallikarjun Gouda 2006, Megias 2006, Jimsheena 2009, Jimsheena 2010]; kidney [Ondetti 1982, Oshima 1977, Hooper 1989, Hooper 1987b, Mallikarjun Gouda 2006, Centeno 2006, Jimsheena 2009, Jimsheena 2010]; plasma [Ondetti 1982, Sweet 1983, Angus 1972, Baudin 1991]; kidney (cortex) [Oshima 1974, Oshima 1976]; brain (striatum, 2 enzyme forms: MW 170000 Da and MW 180000 Da) [Hooper 1986, Hooper 1987a]; kidney (one enzyme form of 180000 Da) [Hooper 1987a]; kidney (proximal tubules) [Meng 1989]; sperm [Kiss 2004]; epithelial cell (of pulmonary capillaries) [Jimsheena 2009]
Post-translational modification in Sus scrofa: side-chain modification (glycoprotein) [Soffer 1976, Ondetti 1982, Oshima 1974, Hooper 1986]; side-chain modification (contains 8% carbohydrate) [Ondetti 1982]; side-chain modification (8% neutral sugar per weight) [Oshima 1974]; side-chain modification (the purified enzyme is a mixture of sialo- and asialo-enzyme. Sialic acid residues do not contribute to the catalytic activity of the enzyme) [Oshima 1976]; side-chain modification (the 180000 Da enzyme form contains approximately 17% carbohydrate) [Hooper 1987a]; glycoprotein [Jimsheena 2009]
Subunits in Sus scrofa: x * 139000, SDS-PAGE with 7% acryl amide [Ondetti 1982]; x * 195000, enzyme from kidney, SDS-PAGE with 5% acryl amide [Ondetti 1982, Oshima 1974]; x * 206000, enzyme from lung, SDS-PAGE with 5% acryl amide [Ondetti 1982]; x * 206000, SDS-PAGE [Nakajima 1973]; trimer (3 * 70000, SDS-PAGE after treatment with 2-mercaptoethanol) [Nakajima 1973]; x * 170000, one enzyme form from striatum, SDS-PAGE [Hooper 1986, Hooper 1987a]; x * 180000, one enzyme form from striatum and kindey enzyme [Hooper 1987a]
Molecular weight in Sus scrofa: 139000 Da (x * 139000, SDS-PAGE with 7% acryl amide) [Ondetti 1982]; 195000 Da (x * 195000, enzyme from kidney, SDS-PAGE with 5% acryl amide) [Ondetti 1982, Oshima 1974]; 206000 Da (x * 206000, enzyme from lung, SDS-PAGE with 5% acryl amide) [Ondetti 1982]; 70000 Da (3 * 70000, SDS-PAGE after treatment with 2-mercaptoethanol) [Nakajima 1973]; 206000 Da (x * 206000, SDS-PAGE) [Nakajima 1973]; 210000 Da (gel filtration) [Nakajima 1973]; 170000 Da (x * 170000, one enzyme form from striatum, SDS-PAGE) [Hooper 1986, Hooper 1987a]; 180000 Da (x * 180000, one enzyme form from striatum and kindey enzyme) [Hooper 1987a]; 320000 Da (gel filtration) [Baudin 1991]
pH optimum in Sus scrofa: 8.2 [Oshima 1976]; 8.6 (asialo-enzyme, hydrolysis of benzoyl-Gly-Gly-Gly) [Oshima 1976]; 8.2 (assay at) [Jimsheena 2009, Jimsheena 2010]
Temperature optimum in Sus scrofa: 37 °C (assay at) [Jimsheena 2009, Jimsheena 2010]
Thermal stability in Sus scrofa: 45 °C (relatively stable below, with or without Cl-) [Oshima 1976]
Stability in Sus scrofa: resistant to inactivation by trypsin and chymotrypsin [Oshima 1976]
Purification in Sus scrofa: ACE and cobalt-ACE [Andujar-Sanchez 2003]; lung and kidney enzyme partially by acetone extraction [Jimsheena 2009]
Application in Sus scrofa: medicine (the peptide Val-Leu-Ile-Val-Pro is resistant to digestion by proteases of the gastrointestinal tract. The antihypertensive property of this peptide derived from glycinin might find importance in the development of therapeutic functional foods) [Mallikarjun Gouda 2006]
Names used in Sus scrofa: ACE [Jimsheena 2009, Jimsheena 2010]; angiotensin I-converting enzyme [Jimsheena 2009, Jimsheena 2010]; peptidyl dipeptide hydrolase [Jimsheena 2009]

References:
[Soffer 1976] Soffer, R.L. Angiotensin-converting enzyme and the regulation of vasoactive peptides (1976), Annu. Rev. Biochem., 45, 73-94.
[Patchett 1985] Patchett, A.A.; Cordes, E.H. The design and properties of N-carboxyalkyldipeptide inhibitors of angiotensin-converting enzyme (1985), Adv. Enzymol. Relat. Areas Mol. Biol., 57, 1-84.
[Ondetti 1982] Ondetti, M.A.; Cushman, D.W. Enzymes of the renin-angiotensin system and their inhibitors (1982), Annu. Rev. Biochem., 51, 283-308.
[Cushman 1979] Cushman, D.W.; Cheung, H.S.; Sabo, E.F.; Rubin, B.; Ondetti, M.A. Development of specific inhibitors of angiotensin I converting enzyme (kininase II) (1979), Fed. Proc., 38, 2778-2782.
[Sweet 1983] Sweet, C.S. Pharmacological properties of the converting enzyme inhibitor, enalapril maleate (MK-421) (1983), Fed. Proc., 42, 167-170.
[Oshima 1977] Oshima, G.; Nagasawa, K. Some enzymatic properties of peptidyl dipeptide hydrolase (angiotensin I-converting enzyme) (1977), J. Biochem., 81, 57-63.
[Hooper 1989] Hooper, N.M.; Turner, A.J. Characterization and isolation of the membrane anchor of angiotensin-converting enzyme (1989), Biochem. Soc. Trans., 17, 660-661.
[Dorer 1976] Dorer, F.E.; Kahn, J.R.; Lentz, K.E.; Levine, M.; Skeggs, L.T. Kinetic properties of pulmonary angiotensin-converting enzyme. Hydrolysis of hippurylglycylglycine (1976), Biochim. Biophys. Acta, 429, 220-228.
[Oshima 1974] Oshima, G.; Gecse, A.; Erdös, E.G. Angiotensin I-converting enzyme of the kidney cortex (1974), Biochim. Biophys. Acta, 350, 26-37.
[Nakajima 1973] Nakajima, T.; Oshima, G.; Yeh, H.S.J.; Igic, R.; Erdös, E.G. Purification of the angiotensin I-converting enzyme of the lung (1973), Biochim. Biophys. Acta, 315, 430-438.
[Angus 1972] Angus, C.W.; Lee, H.J.; Wilson, I.B. Angiotensin-converting enzyme and a second dipeptidyl carboxypeptidase from hog plasma (1972), Biochim. Biophys. Acta, 276, 228-233.
[Oshima 1976] Oshima, G.; Nagasawa, K.; Kato, J. Renal angiotensin I-converting enzyme as a mixture of sialo- and asialo-enzyme, and a rapid purification method (1976), J. Biochem., 80, 477-483.
[Hooper 1986] Hooper, N.M.; Turner, A.J. Characterization of angiotensin-converting enzyme from pig brain (1986), Biochem. Soc. Trans., 14, 1249-1250.
[Hooper 1987a] Hooper, N.M.; Turner, A.J. Isolation of two differentially glycosylated forms of peptidyl-dipeptidase A (angiotensin converting enzyme) from pig brain: a re-evaluation of their role in neuropeptide metabolism (1987), Biochem. J., 241, 625-633.
[Hooper 1987b] Hooper, N.M.; Keen, J.; Pappin, D.J.C.; Turner, A.J. Pig kidney angiotensin converting enzyme. Purification and characterization of amphipathic and hydrophilic forms of the enzyme establishes C-terminal anchorage to the plasma membrane (1987), Biochem. J., 247, 85-93.
[Meng 1989] Meng, Q.C.; King, S.J.; Chen, Y.F.; Delucas, L.J.; Oparil, S. Purification of angiotensin-converting enzyme by gel high-performance liquid chromatography (1989), J. Chromatogr., 461, 271-275.
[Baudin 1991] Baudin, B.; Tahraoui, A.; Baumann, F.C.; Robic, D.; Drouet, L.; Legrand, Y. Purification and analysis of lung and plasma angiotensin I-converting enzyme by high-performance liquid chromatography (1991), Protein Expr. Purif., 2, 412-419.
[Andujar-Sanchez 2003] Andujar-Sanchez, M.; Camara-Artigas, A.; Jara-Perez, V. Purification of angiotensin I converting enzyme from pig lung using concanavalin-A Sepharose chromatography (2003), J. Chromatogr. B, 783, 247-252.
[Megias 2004] Megias, C.; Yust, M.d.M.; Pedroche, J.; Lquari, H.; Giron-Calle, J.; Alaiz, M.; Millan, F.; Vioque, J. Purification of an ACE inhibitory peptide after hydrolysis of sunflower (Helianthus annuus L.) protein isolates (2004), J. Agric. Food Chem., 52, 1928-1932.
[Mallikarjun Gouda 2006] Mallikarjun Gouda, K.G.; Gowda, L.R.; Rao, A.G.; Prakash, V. Angiotensin I-converting enzyme inhibitory peptide derived from glycinin, the 11S globulin of soybean (Glycine max) (2006), J. Agric. Food Chem., 54, 4568-4573.
[Kiss 2004] Kiss, A.; Kowalski, J.; Melzig, M.F. Compounds from Epilobium angustifolium inhibit the specific metallopeptidases ACE, NEP and APN (2004), Planta Med., 70, 919-923.
[Nakano 2006] Nakano, D.; Ogura, K.; Miyakoshi, M.; Ishii, F.; Kawanishi, H.; Kurumazuka, D.; Kwak, C.J.; Ikemura, K.; Takaoka, M.; Moriguchi, S.; Iino, T.; Kusumoto, A.; Asami, S.; Shibata, H.; Kiso, Y.; Matsumura, Y. Antihypertensive effect of angiotensin I-converting enzyme inhibitory peptides from a sesame protein hydrolysate in spontaneously hypertensive rats (2006), Biosci. Biotechnol. Biochem., 70, 1118-1126.
[Ceconi 2007a] Ceconi, C.; Francolini, G.; Bastianon, D.; Gitti, G.L.; Comini, L.; Ferrari, R. Differences in the effect of angiotensin-converting enzyme inhibitors on the rate of endothelial cell apoptosis: in vitro and in vivo studies (2007), Cardiovasc. Drugs Ther., 21, 423-429.
[Gokce 2008] Gokce, G.; Karboga, H.; Yildiz, E.; Ayan, S.; Gultekin, Y. Effect of angiotensin-converting enzyme inhibition and angiotensin II type 1 receptor blockade on apoptotic changes in contralateral testis following unilateral testicular torsion (2008), Int. Urol. Nephrol., 40, 989-995.
[Centeno 2006] Centeno, J.M.; Burguete, M.C.; Castello-Ruiz, M.; Enrique, M.; Valles, S.; Salom, J.B.; Torregrosa, G.; Marcos, J.F.; Alborch, E.; Manzanares, P. Lactoferricin-related peptides with inhibitory effects on ACE-dependent vasoconstriction (2006), J. Agric. Food Chem., 54, 5323-5329.
[Megias 2006] Megias, C.; Pedroche, J.; Yust, M.d.e.l.M.; Alaiz, M.; Giron-Calle, J.; Millan, F.; Vioque, J. Affinity purification of angiotensin converting enzyme inhibitory peptides using immobilized ACE (2006), J. Agric. Food Chem., 54, 7120-7124.
[Miguel 2007] Miguel, M.; Manso, M.; Aleixandre, A.; Alonso, M.J.; Salaices, M.; Lopez-Fandino, R. Vascular effects, angiotensin I-converting enzyme (ACE)-inhibitory activity, and antihypertensive properties of peptides derived from egg white (2007), J. Agric. Food Chem., 55, 10615-10621.
[Qian 2007] Qian, Z.J.; Je, J.Y.; Kim, S.K. Antihypertensive effect of angiotensin i converting enzyme-inhibitory peptide from hydrolysates of Bigeye tuna dark muscle, Thunnus obesus (2007), J. Agric. Food Chem., 55, 8398-8403.
[Katayama 2007] Katayama, K.; Katayama, K.; Mori, T.; Kawahara, S.; Miake, K.; Kodama, Y.; Sugiyama, M.; Kawamura, Y.; Nakayama, T.; Maruyama, M.; Muguruma, M. Angiotensin-I converting enzyme inhibitory peptide derived from porcine skeletal muscle myosin and its antihypertensive activity in spontaneously hypertensive rats (2007), J. Food Sci., 72, S702-S706.
[Hayashi 2007] Hayashi, A.; Kimoto, K. Nicotianamine preferentially inhibits angiotensin I-converting enzyme (2007), J. Nutr. Sci. Vitaminol., 53, 331-336.
[Ren 2008] Ren, J.; Li, H.; Prior, B.M.; Yang, H.T. Angiotensin converting enzyme inhibition enhances collateral artery remodeling in rats with femoral artery occlusion (2008), Am. J. Med. Sci., 335, 177-187.
[Diaz-Sylvester 2008] Diaz-Sylvester, P.L.; Fiori, M.C.; Dieguez, S.M.; Mueller, A.C.; Lopardo, M.L.; Amorena, C.E. Effect of chronic inhibition of converting enzyme on proximal tubule acidification (2008), Am. J. Physiol. Regul. Integr. Comp. Physiol., 294, R2014-R2020.
[Montenegro 2009] Montenegro, M.F.; Pessa, L.R.; Tanus-Santos, J.E. Isoflavone genistein inhibits the angiotensin-converting enzyme and alters the vascular responses to angiotensin I and bradykinin (2009), Eur. J. Pharmacol., 607, 173-177.
[Hamming 2008] Hamming, I.; van Goor, H.; Turner, A.J.; Rushworth, C.A.; Michaud, A.A.; Corvol, P.; Navis, G. Differential regulation of renal angiotensin-converting enzyme (ACE) and ACE2 during ACE inhibition and dietary sodium restriction in healthy rats (2008), Exp. Physiol., 93, 631-638.
[Diz 2008] Diz, D.I.; Garcia-Espinosa, M.A.; Gegick, S.; Tommasi, E.N.; Ferrario, C.M.; Ann Tallant, E.; Chappell, M.C.; Gallagher, P.E. Injections of angiotensin-converting enzyme 2 inhibitor MLN4760 into nucleus tractus solitarii reduce baroreceptor reflex sensitivity for heart rate control in rats (2008), Exp. Physiol., 93, 694-700.
[Saiga 2008] Saiga, A.; Iwai, K.; Hayakawa, T.; Takahata, Y.; Kitamura, S.; Nishimura, T.; Morimatsu, F. Angiotensin I-converting enzyme-inhibitory peptides obtained from chicken collagen hydrolysate (2008), J. Agric. Food Chem., 56, 9586-9591.
[Kim 2008] Kim, M.Y.; Baik, S.K.; Park, D.H.; Jang, Y.O.; Suk, K.T.; Yea, C.J.; Lee, I.Y.; Kim, J.W.; Kim, H.S.; Kwon, S.O.; Cho, M.Y.; Ko, S.B.; Chang, S.J.; Um, S.H.; Han, K.H. Angiotensin receptor blockers are superior to angiotensin-converting enzyme inhibitors in the suppression of hepatic fibrosis in a bile duct-ligated rat model (2008), J. Gastroenterol., 43, 889-896.
[Richardson 2008] Richardson, M.A.; Gupta, A.; OBrien, L.A.; Berg, D.T.; Gerlitz, B.; Syed, S.; Sharma, G.R.; Cramer, M.S.; Heuer, J.G.; Galbreath, E.J.; Grinnell, B.W. Treatment of sepsis-induced acquired protein C deficiency reverses angiotensin-converting enzyme-2 inhibition and decreases pulmonary inflammatory response (2008), J. Pharmacol. Exp. Ther., 325, 17-26.
[Olszanecki 2008] Olszanecki, R.; Bujak-Gizycka, B.; Madej, J.; Suski, M.; Wolkow, P.P.; Jawien, J.; Korbut, R. Kaempferol, but not resveratrol inhibits angiotensin converting enzyme (2008), J. Physiol. Pharmacol., 59, 387-392.
[Jimsheena 2009] Jimsheena, V.K.; Gowda, L.R. Colorimetric, high-throughput assay for screening angiotensin I-converting enzyme inhibitors (2009), Anal. Chem., 81, 9388-9394.
[Otani 2009] Otani, L.; Ninomiya, T.; Murakami, M.; Osajima, K.; Kato, H.; Murakami, T. Sardine peptide with angiotensin I-converting enzyme inhibitory activity improves glucose tolerance in stroke-prone spontaneously hypertensive rats (2009), Biosci. Biotechnol. Biochem., 73, 2203-2209.
[Mecawi 2009] Mecawi, A.S.; Araujo, I.G.; Fonseca, F.V.; Almeida-Pereira, G.; Cortes, W.S.; Rocha, F.F.; Reis, L.C. Behavioural changes induced by angiotensin-converting enzyme inhibition during pregnancy and lactation in adult offspring rats (2009), Clin. Exp. Pharmacol. Physiol., 36, 495-500.
[Thaveau 2010] Thaveau, F.; Zoll, J.; Bouitbir, J.; Nguessan, B.; Plobner, P.; Chakfe, N.; Kretz, J.G.; Richard, R.; Piquard, F.; Geny, B. Effect of chronic pre-treatment with angiotensin converting enzyme inhibition on skeletal muscle mitochondrial recovery after ischemia/reperfusion (2010), Fundam. Clin. Pharmacol., 24, 333-340.
[Nakahara 2010] Nakahara, T.; Sano, A.; Yamaguchi, H.; Sugimoto, K.; Chikata, H.; Kinoshita, E.; Uchida, R. Antihypertensive effect of peptide-enriched soy sauce-like seasoning and identification of its angiotensin I-converting enzyme inhibitory substances (2010), J. Agric. Food Chem., 58, 821-827.
[Lucero 2010] Lucero, H.A.; Kintsurashvili, E.; Marketou, M.E.; Gavras, H. Cell signaling, internalization, and nuclear localization of the angiotensin converting enzyme in smooth muscle and endothelial cells (2010), J. Biol. Chem., 285, 5555-5568.
[Ogawa 2009] Ogawa, A.; Suzuki, Y.; Aoyama, T.; Takeuchi, H. Dietary alpha-linolenic acid inhibits angiotensin-converting enzyme activity and mRNA expression levels in the aorta of spontaneously hypertensive rats (2009), J. Oleo Sci., 58, 355-360.
[Wijesekara 2010] Wijesekara, I.; Kim, S.K. Angiotensin-I-converting enzyme (ACE) inhibitors from marine resources: prospects in the pharmaceutical industry (2010), Mar. Drugs, 8, 1080-1093.
[Adam 2010] Adam, A.; Leclair, P.; Montpas, N.; Koumbadinga, G.A.; Bachelard, H.; Marceau, F. Altered cardiac bradykinin metabolism in experimental diabetes caused by the variations of angiotensin-converting enzyme and other peptidases (2010), Neuropeptides, 44, 69-75.
[Jimsheena 2010] Jimsheena, V.K.; Gowda, L.R. Arachin derived peptides as selective angiotensin I-converting enzyme (ACE) inhibitors: structure-activity relationship (2010), Peptides, 31, 1165-1176.
[Wang 2014] Wang, Y.K.; Shen, D.; Hao, Q.; Yu, Q.; Wu, Z.T.; Deng, Y.; Chen, Y.F.; Yuan, W.J.; Hu, Q.K.; Su, D.F.; Wang, W.Z. Overexpression of angiotensin-converting enzyme 2 attenuates tonically active glutamatergic input to the rostral ventrolateral medulla in hypertensive rats (2014), Am. J. Physiol. Heart Circ. Physiol., 307, H182-H190.
[Arutyunyan 2014] Arutyunyan, T.; Korystova, A.; Kublik, L.; Levitman, M.; Shaposhnikova, V.; Appazov, N.; Narmanova, R.; Ibadullayeva, S.; Korystov, Y. Camel thorn extract reduces activity of angiotensin-converting enzyme in rat aorta increased during aging and treatment with NO-Synthase inhibitor (2014), Bull. Exp. Biol. Med., 158, 222-224.
[Crestani 2014] Crestani, S.; Gasparotto Junior, A.; Marques, M.C.; Sullivan, J.C.; Webb, R.C.; da Silva-Santos, J.E. Enhanced angiotensin-converting enzyme activity and systemic reactivity to angiotensin II in normotensive rats exposed to a high-sodium diet (2014), Vascul. Pharmacol., 60, 67-74.
[Reis 2018] Reis, R.I.; Nogueira, M.D.; Campanha-Rodrigues, A.L.; Pereira, L.M.; Andrade, M.C.C.; Parreiras-E-Silva, L.T.; Costa-Neto, C.M.; Mortara, R.A.; Casarini, D.E. The binding of captopril to angiotensin I-converting enzyme triggers activation of signaling pathways (2018), Am. J. Physiol. Cell Physiol., 315, C367-C379 .
[Zouari 2017] Zouari, R.; Hamden, K.; El Feki, A.; Chaabouni, K.; Makni-Ayadi, F.; Sallemi, F.; Ellouze-Chaabouni, S.; Ghribi-Aydi, D. Evaluation of Bacillus subtilis SPB1 biosurfactant effects on hyperglycemia, angiotensin I-converting enzyme (ACE) activity and kidney function in rats fed on high-fat-high-fructose diet (2017), Arch. Physiol. Biochem., 123, 112-120 .
[Takagaki 2015] Takagaki, A.; Nanjo, F. Effects of metabolites produced from (-)-epigallocatechin gallate by rat intestinal bacteria on angiotensin I-converting enzyme activity and blood pressure in spontaneously hypertensive rats (2015), J. Agric. Food Chem., 63, 8262-8266 .